Reaction: a trans-methoxy-C60-meroacyl-adenylate (MNXM11197) + diphosphate (MNXM11) + a soluble [acyl-carrier protein] (MNXM740695) = a 18-trans-cyclopropyl-37-methoxy-20,38-dimethyl-C60-meroacyl-[acp] (MNXM13060) + ATP (MNXM3) + H2O (WATER)
Mass and charge balanced.
Compounds:
- a trans-methoxy-C60-meroacyl-adenylate (MNXM11197; metacycM:CPD1G-252), C70H129N5O9P, charge -1, SMILES CCCCCCCCCCCCCCCCCCC(C)C(CCCCCCCCCCCCCCCC(C)C1CC1CCCCCCCCCCCCCCCCCC(=O)OP(=O)([O-])OC[C@H]1O[C@@H](N2C=NC3=C(N)N=CN=C32)[C@H](O)[C@@H]1O)OC
- diphosphate (MNXM11; chebi:33019), HO7P2, charge -3, SMILES [H]OP(=O)([O-])OP(=O)([O-])[O-]
- a soluble [acyl-carrier protein] (MNXM740695; metacycM:ACP), C14H25N3O8PS*2, charge -1, SMILES [*]N[C@@H](COP(=O)([O-])OCC(C)(C)[C@@H](O)C(=O)NCCC(=O)NCCS)C([*])=O
- a 18-trans-cyclopropyl-37-methoxy-20,38-dimethyl-C60-meroacyl-[acp] (MNXM13060; metacycM:trans-18-CP-37-Mex-38-Me-C60-ACPs), C74H141N3O10PS*2, charge -1, SMILES [*]N[C@@H](COP(=O)([O-])OCC(C)(C)[C@@H](O)C(=O)NCCC(=O)NCCSC(=O)CCCCCCCCCCCCCCCCC[C@H]1C[C@@H]1C(C)CCCCCCCCCCCCCCCC(OC)C(C)CCCCCCCCCCCCCCCCCC)C([*])=O
- ATP (MNXM3; chebi:30616), C10H12N5O13P3, charge -4, SMILES NC1=NC=NC2=C1N=CN2[C@@H]1O[C@H](COP(=O)([O-])OP(=O)([O-])OP(=O)([O-])[O-])[C@@H](O)[C@H]1O
- H2O (WATER; mnx:WATER), H2O, charge 0, SMILES [H]O[H]

The same reaction in each source database:
- MetaCyc: a 18-trans-cyclopropyl-37-methoxy-20,38-dimethyl-C60-meroacyl-[acp] + ATP + H2O => a trans-methoxy-C60-meroacyl-adenylate + diphosphate + a soluble [acyl-carrier protein]

Names: trans-methoxy-C60-meroacyl-[acp] synthetase
EC numbers: 6.2.1
Source identifiers: MetaCyc RXN1G-4141
MetaNetX MNXR123566
